Organism: Homo sapiens
Type: transporter
Location: Secreted
General function: Involved in cobalamin binding
Specific function: Vitamin B12-binding protein. Transports cobalamin into cells
Domains: Cobalamin_bind (PF01122)

Associated metabolites:
Cyanocobalamin (PMID 17259255, 16047053); Cobalt; Cobalamin; Hydroxocobalamin (PMID 844253, 6726060)

Gene Ontology:
Function: cobalamin binding; binding; vitamin binding
Process: establishment of localization; cobalamin transport; vitamin transport; transport

References:
PMID 14702039, PMID 16554811, PMID 16335952, PMID 16740002, PMID 2777761

Protein: Transcobalamin-1 (gene TCN1, UniProt P20061, HMDBP01996, locus 11q11-q12); also called TC I, TC-1, TCI, Transcobalamin I